Organism: Burkholderia pseudomallei (strain 668)

Sub-pathway: NH(3) and pyruvate from D-alanine
Step 1 of 1: D-amino acid dehydrogenase, gene dadA (BURPS668_2864), UniProt A3NC12, EC 1.4.99.-
  a D-alpha-amino acid + A + H2O = a 2-oxocarboxylate + AH2 + NH4(+) [RHEA:18125]
  Cofactors: FAD
  Function: Oxidative deamination of D-amino acids.

Pathway: D-alanine degradation (amino-acid degradation) in Burkholderia pseudomallei (strain 668).
